SLC24A1 (Homo sapiens): relations recorded in Comparative Toxicogenomics Database

SLC24A1 is affected by N(alpha)-methyl-L-tryptophan [PMID 31054353]; Resveratrol [PMID 23557933]; acrolein [PMID 32699268]; aflatoxin B1 [PMID 27153756]; alpha-pinene [PMID 32699268]; benzo[a]pyrene [PMID 22316170, 26238291, 27901495]; butanal [PMID 26079696]; cisplatin [PMID 27594783]; copper(II) sulfate [PMID 19549813]; dicrotophos [PMID 28302478]; doxorubicin [PMID 29803840]; ozone [PMID 32699268]; paracetamol [PMID 29067470]; pentanal [PMID 26079696]; silicon dioxide [PMID 25351596]; sunitinib [PMID 31533062]; titanium dioxide [PMID 34973136]; urethane [PMID 28818685]; volatile organic compound [PMID 32699268].